# pdeR

Organism: Escherichia coli K-12 MG1655
Source: RegulonDB 14.5
Location: 1344757-1346742, reverse strand
Promoter sequences: the transcription start is the capital letter

Genes in order:
1. pdeR (b1285): cyclic di-GMP phosphodiesterase PdeR

Transcription units:
- pdeR, from promoter pdeRp (sigma38), start -101 from pdeR, sequence tttttaactgactttcgtttgaaaactggcgtttttccaaaactggattacaaataaataTataaaaaaaacaatgcgttt; repressed by FliZ, RutR. Weak evidence.
